CFTR (Homo sapiens): relations recorded in HumanCyc
Pathway Commons derived these pairs by rule from the database's reactions. Any PMIDs belong to those reactions, and may not test the pair.

CFTR catalyses a step that follows the step catalysed by SLC4A10 [PMID 1377674, 10362779, 11562789, 12403779, 18319254]; SLC4A8 [PMID 1377674, 10362779, 11133997, 11562789, 12403779, 18319254].
CFTR catalyses a step that precedes the step catalysed by CLCN6; SLC4A10 [PMID 1377674, 10362779, 11562789, 12403779, 18319254]; SLC4A8 [PMID 1377674, 10362779, 11133997, 11562789, 12403779, 18319254].
CFTR controls transport of the chemical chloride [PMID 2475911, 21083385, 22047557, 22178883, 22318583, 25584290].
CFTR is affected by calcium(2+) [PMID 12409301].